MNXR110561: S-adenosyl-L-methionine:myricetin O-methyltransferase

Reaction: S-adenosyl-L-homocysteine + H(+) + syringetin = S-adenosyl-L-methionine + laricitrin
Mass and charge balanced.
Compounds:
- S-adenosyl-L-homocysteine (MNXM1102167; chebi:57856), C14H20N6O5S, charge 0, SMILES NC1=NC=NC2=C1N=CN2[C@@H]1O[C@H](CSCC[C@H]([NH3+])C(=O)[O-])[C@@H](O)[C@H]1O
- H(+) (MNXM1; mnx:PROTON), H, charge 1, SMILES [H+]
- syringetin (MNXM2733; chebi:58412), C17H13O8, charge -1, SMILES COC1=CC(C2=C([O-])C(=O)C3=C(C=C(O)C=C3O)O2)=CC(OC)=C1O
- S-adenosyl-L-methionine (MNXM1363767; chebi:59789), C15H23N6O5S, charge 1, SMILES C[S+](CC[C@H]([NH3+])C(=O)[O-])C[C@H]1O[C@@H](N2C=NC3=C2N=CN=C3N)[C@H](O)[C@@H]1O
- laricitrin (MNXM2389; chebi:60006), C16H11O8, charge -1, SMILES COC1=C(O)C(O)=CC(C2=C([O-])C(=O)C3=C(C=C(O)C=C3O)O2)=C1
EC numbers: 2.1.1.149 (Transferred entry: 2.1.1.267); 2.1.1.267 (flavonoid 3',5'-methyltransferase)

The same reaction in each source database:
- KEGG R06816 (S-adenosyl-L-methionine:myricetin O-methyltransferase): Laricitrin + S-Adenosyl-L-methionine <=> Syringetin + S-Adenosyl-L-homocysteine
- MetaCyc RXN-8452 (S-adenosyl-L-methionine:myricetin O-methyltransferase): S-adenosyl-L-methionine + laricitrin => syringetin + S-adenosyl-L-homocysteine + H+
- Rhea 25633: laricitrin + S-adenosyl-L-methionine = syringetin + S-adenosyl-L-homocysteine + H(+)
- ModelSEED rxn04631 (S-adenosyl-L-methionine:myricetin O-methyltransferase; R06816; laricitrin O-methyltransferase): S-Adenosyl-L-methionine + Laricitrin = S-Adenosyl-homocysteine + H+ + Syringetin
